Lactones
organism not stated, Comparative Toxicogenomics Database, MeSH D007783

Lactones analog results in decreased activity of protein:
- ALDH2 (PMID 25641190)

Interactions in context:
- Lactones analog inhibits the reaction [ALDH2 protein results in increased oxidation of propionaldehyde] (PMID 25641190)
